Automatic matches of the figure's words to Homo sapiens gene names (unchecked): PGR, IRS1, VASP, MT-CO1
Automatic matches of the figure's words to Mus musculus gene names (unchecked): asa, Pgr, tk, ac, Vasp

Caption: Mechanisms responsible for platelet hyperreactivity in T2DM patient: Elevated cAMP levels leading to platelet inhibition via cAMP-dependent protein kinase (PKA), which disrupt signaling via receptor activation, thromboxane A2 production, MAPK pathway, activation of PKC. The transmembrane G-protein associated receptors involved are prostaglandin, P2Y, P2X, TR, and TP. Both TR and TP present novel drug targets. Antiplatelet drugs are shown in red. NO nitric oxide, AGE advanced glycation end products, RAGE AGE receptors, PKA/B/C protein kinase A/B/C, TK tyrosine kinase, PI-3 phosphoinositol-3 kinase, MAPK p38 mitogen-activated protein kinase, GC guanylate cyclase, PAR-1 protease activated receptor, TR thrombin receptor, TPα thromboxane receptor, TRA thrombin receptor antagonist, TPRA thromboxane receptor antagonist, ASA acetylsalicylic acid (aspirin)(Adapted from Kakouros et al. [])
Paper: Endothelial dysfunction and platelet hyperactivity in type 2 diabetes mellitus: molecular insights and therapeutic strategies. Raminderjit Kaur, et al. Cardiovasc Diabetol. 2018;17:121. PMC6117983, F4
Pathway figure: Platelet hyperreactivity in type 2 diabetes mellitus
